Monoterpene degradation: steps and enzymes across species

Class: Terpene metabolism. Curated in 3 organisms.

Members:
- Limonene dehydrogenase subunit A (EC 1.17.99.8), 1 protein: (4S)-limonene + A + H2O = (4S)-perillyl alcohol + AH2; (4R)-limonene + A + H2O = (4R)-perillyl alcohol + AH2
- Limonene dehydrogenase subunit B (EC 1.17.99.8), 1 protein: (4S)-limonene + A + H2O = (4S)-perillyl alcohol + AH2; (4R)-limonene + A + H2O = (4R)-perillyl alcohol + AH2
- 2Fe-2S ferredoxin CtmE, 1 protein
- Probable ferredoxin reductase CtmF (EC 1.-.-.-), 1 protein
- Geraniol dehydrogenase (EC 1.1.1.347, 1.1.1.144), 1 protein: (2E)-geraniol + NAD(+) = (2E)-geranial + NADH + H(+); perillyl alcohol + NAD(+) = perillyl aldehyde + NADH + H(+)
- Geranial dehydrogenase (EC 1.2.1.86), 1 protein: (2E)-geranial + NAD(+) + H2O = geranate + NADH + 2 H(+); perillyl aldehyde + NAD(+) + H2O = perillate + NADH + 2 H(+)
- Linalool dehydratase/isomerase (EC 4.2.1.127, 5.4.4.4), 1 protein: (S)-linalool = beta-myrcene + H2O; (2E)-geraniol = (S)-linalool
- Linalool isomerase (EC 5.4.4.8), 1 protein: linalool = (2E)-geraniol
- Monocyclic monoterpene ketone monooxygenase (EC 1.14.13.105), 1 protein: 1-hydroxylimonen-2-one + NADPH + O2 = 3-isopropenyl-6-oxoheptanoate + NADP(+) + H2O; (1R,4S)-1-hydroxylimonen-2-one + NADPH + O2 + H(+) = (4S,7S)-7-hydroxy-4-isopropenyl-7-methyloxepan-2-one + NADP(+) + H2O; (1S,4R)-1-hydroxylimonen-2-one + NADPH + O2 + H(+) = (4R,7R)-7-hydroxy-4-isopropenyl-7-methyloxepan-2-one + NADP(+) + H2O; (1R,4R)-dihydrocarvone + NADPH + O2 + H(+) = (4R,7R)-4-isopropenyl-7-methyloxepan-2-one + NADP(+) + H2O; (1S,4R)-menthone + NADPH + O2 + H(+) = (4S,7R)-7-isopropyl-4-methyloxepan-2-one + NADP(+) + H2O; (1R,4S)-menthone + NADPH + O2 + H(+) = (4R,7S)-7-isopropyl-4-methyloxepan-2-one + NADP(+) + H2O; (1S,4R)-isodihydrocarvone + NADPH + O2 + H(+) = (3S,6R)-6-isopropenyl-3-methyloxepan-2-one + NADP(+) + H2O
